# carbamoyl-phosphate:oxamate carbamoyltransferase
KEGG reaction R02937

## Equation
Carbamoyl phosphate + Oxamate <=> Orthophosphate + Oxalureate

## Compounds
Orthophosphate (C00009, H3PO4)
Carbamoyl phosphate (C00169, CH4NO5P)
Oxalureate (C00802, C3H4N2O4)
Oxamate (C01444, C2H3NO3)

## Substrate-product pairs
Oxalureate / Oxamate (RC00811)
Carbamoyl phosphate / Oxalureate (RC02850)

## Pathways
Purine metabolism (map00230)
Metabolic pathways (map01100)
Microbial metabolism in diverse environments (map01120)

## Enzymes
oxamate carbamoyltransferase (EC 2.1.3.5)

## Orthologs
oxamate carbamoyltransferase (hpxY, K22601)
oxamate carbamoyltransferase subunit AllF (allF, fdrA, K02381): E. coli fdrA
oxamate carbamoyltransferase subunit AllG (allG, K28794): E. coli ylbE
oxamate carbamoyltransferase subunit AllH (allH, K28795): E. coli ylbF

## Cross-references
RHEA: 22987
